Melatonin in the treatment of type 2 diabetes mellitus and Alzheimer's disease
The role of melatonin in the treatment of type 2 diabetes mellitus and Alzheimer's disease. Shengnan Shen, et al. Int J Biol Sci. 2022;18(3):983-994. PMC8771831, F3

Insulin signaling pathway implicated in T2DM and AD. The diagram shows the defective insulin signaling. IR may result from impairment of insulin receptor function, tyrosine dephosphorylation of insulin receptor and IRS, as well as the disturbance of glucose transportation, which in turn decreases synaptic activity.

Automatic matches of the figure's words to Homo sapiens gene names (unchecked): IRS2, IRS1, GSK3B
Automatic matches of the figure's words to Mus musculus gene names (unchecked): Irs2, ras, Irs1, Gsk3b
